MAPRE1 (microtubule associated protein RP/EB family member 1)
Homo sapiens, PhosphoSitePlus regulatory sites

Protein type: Cytoskeletal; Motility/polarity/chemotaxis
UniProt: Q15691

Modified sites with a known effect (8):
- S40 phosphorylation: TKIEQLCsGAAYCQF | domain CH | function: molecular association, regulation; protein conformation | process: cytoskeletal reorganization | protein binding: Restin (induced); dynactin 1 (induced); TUBB (induced) | note: astral microtubule stability ; regulating astral microtubule stability and spindle orientation/positioning | PMID 27721984; 28039481
- T154 phosphorylation: NKPKKPLtSSSAAPQ | function: molecular association, regulation; protein conformation | process: cytoskeletal reorganization | protein binding: Restin (induced); dynactin 1 (induced); TUBB (induced) | note: astral microtubule stability ; regulating astral microtubule stability and spindle orientation/positioning | PMID 27721984; 28039481
- S155 phosphorylation: KPKKPLTsSSAAPQR | function: intracellular localization | process: carcinogenesis, induced; carcinogenesis, inhibited; cell motility, induced; cell motility, inhibited; signaling pathway regulation; cell growth, induced; apoptosis, inhibited; cytoskeletal reorganization | note: enhances cytotoxicity | PMID 24930764; 30250248
- S156 phosphorylation: PKKPLTSsSAAPQRP | function: intracellular localization | process: carcinogenesis, inhibited; cytoskeletal reorganization; cell motility, inhibited; signaling pathway regulation | note: enhances cytotoxicity | PMID 30250248
- T166 phosphorylation: APQRPIStQRTAAAP | function: intracellular localization | process: carcinogenesis, inhibited; cell growth, inhibited; apoptosis, induced; cytoskeletal reorganization; cell motility, inhibited | note: increased microtubule growth rate in T166A mutant;  Increased sensitivity to microtubulr targeting agents | PMID 24930764
- T206 phosphorylation: QVNVLKLtVEDLEKE | function: molecular association, regulation; protein conformation | process: cytoskeletal reorganization | protein binding: Restin (induced); dynactin 1 (induced); TUBB (induced) | note: astral microtubule stability ; regulating astral microtubule stability and spindle orientation/positioning | PMID 27721984; 28039481
- K220 acetylation: ERDFYFGkLRNIELI | domain EB1 | function: molecular association, regulation; protein conformation | process: cell cycle regulation; cytoskeletal reorganization | protein binding: MTUS2 (disrupted); KIF2C (disrupted) | note: intramoleclar interaction, negatively regulates EB1 binding with SxIP motif of cargo proteins | PMID 23001180
- Y247 phosphorylation: QRIVDILyATDEGFV | domain EB1 | function: molecular association, regulation; intracellular localization; protein conformation; phosphorylation | process: cell cycle regulation; cell motility, induced; transcription, induced; cytoskeletal reorganization; cell adhesion, altered; signaling pathway regulation | protein binding: KIF2C (disrupted); APC (disrupted) | note: Regulates astral microtubule stability and spindle misorientation;  regulates TCR signaling;  increases levels of CD25 and CD69; phosphorylation of EB1 at Y247 occurs primarily at the centrosome, increases the rate of microtuble catastrophe;  induces phosphorylation of ZAP-70, LAT and ERK; increase NFAT1 nuclear translocation | PMID 27698945; 31505167; 32469452
